MNXR165021: reaction in the MetaNetX namespace

Reaction: a [2-Cys peroxiredoxin] with a disulfide bond + a reduced [peroxiredoxin disulfide reductase] = a [2-Cys peroxiredoxin] with reduced L-cysteine residues + an oxidized [peroxiredoxin disulfide reductase]
Mass and charge balanced.
Compounds:
- a [2-Cys peroxiredoxin] with a disulfide bond (MNXM1089722; metacycM:Cys2-Peroxiredoxin-Disulfide), C10H12N4O4S2*4, charge 0, SMILES [*]N[C@H]1CSSC[C@@H](C([*])=O)NC(=O)[C@H]([*])NC(=O)[C@H]([*])NC1=O
- a reduced [peroxiredoxin disulfide reductase] (MNXM744039; metacycM:Red-Prx-Disulfide-Reductases), C10H14N4O4S2*4, charge 0, SMILES [*]NC(CS)C(=O)NC([*])C(=O)NC([*])C(=O)NC(CS)C([*])=O
- a [2-Cys peroxiredoxin] with reduced L-cysteine residues (MNXM1089817; metacycM:Reduced-Cys2-Peroxiredoxins), C10H14N4O4S2*4, charge 0, SMILES [*]N[C@@H](CS)C(=O)N[C@@H]([*])C(=O)N[C@@H]([*])C(=O)N[C@@H](CS)C([*])=O
- an oxidized [peroxiredoxin disulfide reductase] (MNXM743973; metacycM:Ox-Prx-Disulfide-Reductases), C10H12N4O4S2*4, charge 0, SMILES [*]NC1CSSCC(C([*])=O)NC(=O)C([*])NC(=O)C([*])NC1=O

The same reaction in each source database:
- MetaCyc RXN-20692: a [2-Cys peroxiredoxin] with a disulfide bond + a reduced [peroxiredoxin disulfide reductase] => a [2-Cys peroxiredoxin] with reduced L-cysteine residues + an oxidized [peroxiredoxin disulfide reductase]
